Systemic effects of altered micronutrients in one-carbon metabolism
B Vitamins and One-Carbon Metabolism: Implications in Human Health and Disease. Peter Lyon, et al. Nutrients. 2020 Sep;12(9):2867. PMC7551072, F2

Systemic effects of altered micronutrients in one-carbon metabolism. (A) Reduced folate, methionine, or B12 can cause a decrease in one-carbon metabolism output, leading to decreased DNA synthesis, increased genomic instability, and decreased methylation potential. This can promote the development of neural tube defects (NTDs), non-alcoholic fatty liver disease (NAFLD), and cancer (specifically colorectal cancer). Reduced B12 also decreases activity of the propionate catabolic pathway through decreased methylmalonyl-CoA mutase (MUT) enzymatic activity, leading to decreased myelin synthesis, increased cellular stress, and disrupted tricarboxylic acid (TCA) cycling. These factors influence the development of neuropathies and promote NAFLD. (B) Effects of excess folate, methionine, and B12 are less understood, but increases can promote cell proliferation and can increase SAM (S-adenosylmethionine) levels, which allow cells to maintain their methylated states. This could lead to the development of cancers as maintenance of methylation is important for some malignancies. Excessive folate also disrupts normal hematopoiesis, possibly through increased one-carbon metabolism.

Text mining of the figure suggests these Homo sapiens genes: SLTM, CADM1, BCS1L
